15-keto-13,14-dihydroprostaglandin F2alpha
Homo sapiens, Comparative Toxicogenomics Database, MeSH C008228

Interactions in context:
- PTGR1 protein results in increased abundance of 15-keto-13,14-dihydroprostaglandin F2alpha (PMID 25619643)
- [PTGR1 protein results in increased metabolism of 15-ketoprostaglandin F2alpha] which results in increased abundance of 15-keto-13,14-dihydroprostaglandin F2alpha (PMID 25619643)
